Reaction: H+ + NADPH + O2 + Indolelactate <-> H2O + NADP+ + 6-Hydroxyindolelactate (SABIO-RK)